Regulon: NiaR regulon
Organism: Thermotoga lettingae TMO
Source: RegPrecise 3
Regulator type: Transcription factor
Regulation mode: repressor
Size: 2 genes in 1 operons
Method: comparative genomics reconstruction; positions are relative to the first gene's start codon
Biological process: NAD biosynthesis
Effector: Niacin
Regulator family: NiaR
Regulator locus tag: Tlet_1223
Regulog: NiaR - Thermotogales

Regulated operons:
Operon niaR-niaP
  Site: TTTACAGCAGGTGTAAA at -36 (score 6.9)
  niaR (Tlet_1223): NAD biosynthesis transcription regulator, HTH_11 family
  niaP (Tlet_1222): Niacin transporter NiaP
